Pld4, phospholipase D family, member 4 (Macaca mulatta)

Lipid-related gene in the LIPID MAPS Proteome Database (LMP013490). Gene ID 362792. UniProt G3V904.

Alternate names: phospholipase D4;
Map Location: 6q32
Domains: Phospholipase D/Transphosphatidylase